GluA1
Class: ligand-gated ion channel
Family: Ionotropic glutamate receptors
Genes: human GRIA1; mouse Gria1; rat Gria1

Ligands:
- Approved drug: aniracetam (allosteric modulator, positive, non-selective; human)
- Approved drug: cyclothiazide (allosteric modulator, positive, non-selective; pEC50 4.7; human; PMID 11406188)
- Approved drug: piracetam (allosteric modulator, positive, non-selective; human)
- (S)-5-fluorowillardiine (agonist, full agonist, non-selective; human)
- AMPA (agonist, full agonist, non-selective; human)
- [3H]AMPA (agonist, full agonist, non-selective; human)
- CX516 (allosteric modulator, positive, non-selective; human)
- CX546 (allosteric modulator, positive, non-selective; human)
- IDRA-21 (allosteric modulator, positive, non-selective; human)
- LY392098 (allosteric modulator, positive, non-selective; pEC50 5.8; human; PMID 11406188)
- LY404187 (allosteric modulator, positive, non-selective; pEC50 5.2; human; PMID 11406188)
- LY503430 (allosteric modulator, positive, non-selective; human)
- S18986 (allosteric modulator, positive, non-selective; human)
- ATPO (antagonist, selective; human)
- GYKI53655 (antagonist, selective; human)
- GYKI53784 (antagonist, selective; human; active isomer, non-competitive)
- NBQX (antagonist, selective; human)
- [3H]CNQX (antagonist, non-selective; human)
- tezampanel (antagonist, selective; human)
- argiotoxin (channel blocker, non-selective; human)
- joro spider toxin (channel blocker, non-selective; human; selective for channels lacking GluA2)